C20 prostanoid biosynthesis (MetaCyc pathway; reactions matched in BKMS-react)

- thromboxane-A synthase (EC 5.3.99.5) [Homo sapiens CYP2S1, TBXAS1; Mus musculus Cyp2s1, Tbxas1]: (5Z,13E)-(15S)-9alpha,11alpha-epidioxy-15-hydroxyprosta-5,13-dienoate = (5Z,13E)-(15S)-9alpha,11alpha-epoxy-15-hydroxythromboxa-5,13-dienoate
   note: natural substrates
   ids: KEGG R02268; MetaCyc THROMBOXANE-A-SYNTHASE-RXN; BRENDA BR12
- prostaglandin-E synthase (EC 5.3.99.3) [Homo sapiens PTGES2, PTGES, PTGES3; Mus musculus Ptges2, Ptges, Ptges3]: (5Z,13E)-(15S)-9alpha,11alpha-epidioxy-15-hydroxyprosta-5,13-dienoate = (5Z,13E)-(15S)-11alpha,15-dihydroxy-9-oxoprosta-5,13-dienoate
   note: natural substrates
   ids: KEGG R02265; MetaCyc PROSTAGLANDIN-E-SYNTHASE-RXN; SABIO-RK 2232; BRENDA BR48832
- 15-hydroxyprostaglandin dehydrogenase (NAD+) (EC 1.1.1.141) [Homo sapiens HPGD; Mus musculus Hpgd]; prostaglandin-E2 9-reductase (EC 1.1.1.189) [Homo sapiens CBR1; Mus musculus Cbr1]: (5Z,13E,15S)-11alpha,15-dihydroxy-9-oxoprost-5,13-dienoate + NAD+ = (5Z,13E)-11alpha-hydroxy-9,15-dioxoprost-5,13-dienoate + NADH + H+
   note: natural substrates
   ids: KEGG R02580; MetaCyc 1.1.1.141-RXN; SABIO-RK 2487; BRENDA BR29207
- 15-hydroxyprostaglandin-D dehydrogenase (NADP+) (EC 1.1.1.196) [Homo sapiens CBR1; Mus musculus Cbr1]; 15-hydroxyprostaglandin-I dehydrogenase (NADP+) (EC 1.1.1.231): (5Z,13E)-(15S)-6,9alpha-epoxy-11alpha,15-dihydroxyprosta-5,13-dienoate + NADP+ = (5Z,13E)-6,9alpha-epoxy-11alpha-hydroxy-15-oxoprosta-5,13-dienoate + NADPH + H+
   note: natural substrates
   ids: KEGG R03520; MetaCyc 1.1.1.231-RXN; BRENDA BR33677
- prostaglandin-F synthase (EC 1.1.1.188) [Homo sapiens AKR1C3]: (5Z,13E)-(15S)-9alpha,11alpha,15-trihydroxyprosta-5,13-dienoate + NADP+ = (5Z,13E)-(15S)-9alpha,15-dihydroxy-11-oxoprosta-5,13-dienoate + NADPH + H+
   note: natural substrates
   ids: KEGG R02684; MetaCyc 1.1.1.188-RXN; SABIO-RK 2579,7828; BRENDA BR36705
- carbonyl reductase (NADPH) (EC 1.1.1.184) [Homo sapiens CBR1, CBR3, DHRS4; Mus musculus Cbr1, Cbr2, Cbr3, Dhrs4]; prostaglandin-E2 9-reductase (EC 1.1.1.189) [Homo sapiens CBR1; Mus musculus Cbr1]; 15-hydroxyprostaglandin dehydrogenase (NADP+) (EC 1.1.1.197) [Homo sapiens CBR1; Mus musculus Cbr1]: (5Z,13E)-(15S)-9alpha,11alpha,15-trihydroxyprosta-5,13-dienoate + NADP+ = (5Z,13E)-(15S)-11alpha,15-dihydroxy-9-oxoprosta-5,13-dienoate + NADPH + H+
   note: natural substrates
   ids: KEGG R02581; MetaCyc PROSTAGLANDIN-E2-9-REDUCTASE-RXN; SABIO-RK 2488; BRENDA BR36706
- prostaglandin-endoperoxide synthase (EC 1.14.99.1) [Homo sapiens PTGS1, PTGS2; Mus musculus Ptgs1, Ptgs2]: arachidonate + reduced acceptor + 2 O2 = prostaglandin H2 + acceptor + H2O
   note: multi-step reaction (dioxygenase x2 and peroxidase, see R01590+R00073); natural substrates, multi-step reaction
   ids: KEGG R01599; MetaCyc PROSTAGLANDIN-ENDOPEROXIDE-SYNTHASE-RXN; SABIO-RK 1747; BRENDA BR40396,BS386235
- prostaglandin-I synthase (EC 5.3.99.4) [Homo sapiens PTGIS; Mus musculus Ptgis]: (5Z,13E,15S)-9alpha,11alpha-epidioxy-15-hydroxyprosta-5,13-dienoate = (5Z,13E,15S)-6,9alpha-epoxy-11alpha,15-dihydroxyprosta-5,13-dienoate
   note: natural substrates
   ids: KEGG R02267; MetaCyc PROSTAGLANDIN-I-SYNTHASE-RXN; SABIO-RK 2234; BRENDA BR6442
- Prostaglandin-D synthase (EC 5.3.99.2) [Homo sapiens HPGDS, PTGDS; Mus musculus Hpgds, Ptgds]; prostaglandin-E synthase (EC 5.3.99.3) [Homo sapiens PTGES2, PTGES, PTGES3; Mus musculus Ptges2, Ptges, Ptges3]; prostaglandin-I synthase (EC 5.3.99.4) [Homo sapiens PTGIS; Mus musculus Ptgis]: (5Z,13E,15S)-9alpha,11alpha-epidioxy-15-hydroxyprosta-5,13-dienoate = (5Z,13E,15S)-9alpha,15-dihydroxy-11-oxoprosta-5,13-dienoate
   note: natural substrates
   ids: KEGG R02266; MetaCyc PROSTAGLANDIN-D-SYNTHASE-RXN; SABIO-RK 2233; BRENDA BR9
- 15-hydroxyprostaglandin dehydrogenase (NAD+) (EC 1.1.1.141) [Homo sapiens HPGD; Mus musculus Hpgd]; 15-hydroxyprostaglandin-I dehydrogenase (NADP+) (EC 1.1.1.231): prostaglandin F2alpha + NAD+ = 15-ketoprostaglandin F2alpha + NADH + H+
   note: natural substrates
   ids: KEGG R02683; MetaCyc RXN-21138; BRENDA BS187205
- 13,14-dehydro-15-oxoprostaglandin 13-reductase (EC 1.3.1.48) [Homo sapiens PTGR1, PTGR2, PTGR3; Mus musculus Ptgr1, Ptgr2, Ptgr3]: 15-ketoprostaglandin E2 + NADPH + H+ = 13,14-dihydro-15-keto-prostaglandin E2 + NADP+
   note: natural substrates
   ids: KEGG R04557; MetaCyc 15-OXOPROSTAGLANDIN-13-REDUCTASE-RXN; SABIO-RK 10868; BRENDA BS395315
- 13,14-dehydro-15-oxoprostaglandin 13-reductase (EC 1.3.1.48) [Homo sapiens PTGR1, PTGR2, PTGR3; Mus musculus Ptgr1, Ptgr2, Ptgr3]: 15-ketoprostaglandin E2 + NADH + H+ = 13,14-dihydro-15-ketoprostaglandin E2 + NAD+
   note: natural substrates
   ids: KEGG R04556; MetaCyc 15-OXOPROSTAGLANDIN-13-REDUCTASE-RXN_WOP; BRENDA BS451507
- prostamide/prostaglandin F2alpha synthase (EC 1.11.1.20) [Homo sapiens PRXL2B; Mus musculus Prxl2b]: thioredoxin + (5Z,9alpha,11alpha,13E,15S)-9,11-epidioxy-15-hydroxy-prosta-5,13-dienoate = thioredoxin disulfide + (5Z,9alpha,11alpha,13E,15S)-9,11,15-trihydroxyprosta-5,13-dienoate
   note: natural substrates
   ids: MetaCyc RXN-12122; SABIO-RK 15153; BRENDA BR49412
- no enzyme assigned: Prostaglandin E2 <=> Prostaglandin A2 + H2O
   note: unclear reaction; |FRAME: 5Z13E-15S-1115-DIHYDROXY-9-OXOPROS "Prostaglandin E2"| loses water moiety and transforms to |FRAME: CPD-21228|. The latter is further transformed to |FRAME: CPD-24163|. |FRAME: CPD-24163 "Prostaglandin C2"| can be also transformed to |FRAME: CPD-24162| |CITS: [234423]|.; natural substrates
   ids: KEGG R02583; MetaCyc RXN-22183
- no enzyme assigned;  (EC 5.3.3): Prostaglandin B2 <=> Prostaglandin C2
   note: |FRAME: 5Z13E-15S-1115-DIHYDROXY-9-OXOPROS "Prostaglandin E2"| loses water moiety and transforms to |FRAME: CPD-21228|. The latter is further transformed to |FRAME: CPD-24163|, which can be also transformed to |FRAME: CPD-24162| |CITS: [234423]|.; natural substrates
   ids: KEGG R05057; MetaCyc RXN-22184
- prostaglandin-E2 9-reductase (EC 1.1.1.189) [Homo sapiens CBR1; Mus musculus Cbr1]; 15-hydroxyprostaglandin-D dehydrogenase (NADP+) (EC 1.1.1.196) [Homo sapiens CBR1; Mus musculus Cbr1]: (5Z,13E)-(15S)-9alpha,15-dihydroxy-11-oxoprosta-5,13-dienoate + NADP+ = (5Z,13E)-9alpha-hydroxy-11,15-dioxoprosta-5,13-dienoate + NADPH + H+
   note: natural substrates
   ids: KEGG R02800; MetaCyc 1.1.1.196-RXN; BRENDA BR33662
- no enzyme assigned: Prostaglandin A2 <=> Prostaglandin C2
   note: |FRAME: 5Z13E-15S-1115-DIHYDROXY-9-OXOPROS "Prostaglandin E2"| loses water moiety and transforms to |FRAME: CPD-21228|. The latter is further transformed to |FRAME: CPD-24163|. |FRAME: CPD-24163 "Prostaglandin C2"| can be also transformed to |FRAME: CPD-24162| |CITS: [234423]|.; natural substrates
   ids: KEGG R05056; MetaCyc RXN-22182
- 15-hydroxyprostaglandin dehydrogenase (NAD+) (EC 1.1.1.141) [Homo sapiens HPGD; Mus musculus Hpgd]: prostaglandin A2 + NAD+ = 15-dehydro-prostaglandin A2 + NADH + H+
   note: natural substrates
   ids: MetaCyc RXN-22265
Gene names in square brackets are Swiss-Prot proteins with that EC number.